Klra12 (MGI:MGI:1321091)
Organism: Mus musculus
Type: Gene Ontology causal activity model

Other statements:
- Klra12 (located in plasma membrane) [author statement supported by traceable reference: PMID 11290784]